Curated chemical-gene interactions, Comparative Toxicogenomics Database
Organism: Rattus norvegicus

The compound results in decreased susceptibility to protein modified form:
- App (PMID 18926803)

The compound results in decreased activity of protein:
- Cyp7a1 (PMID 1175606)

The compound results in increased expression of mRNA:
- Gsta2 (PMID 11502894)

Interactions in context:
- the compound inhibits the reaction [Acetylcholine binds to CHRM1 protein] (PMID 15900516)
- the compound inhibits the reaction [Quinuclidinyl Benzilate binds to CHRM1 protein] (PMID 15900516)
- the compound inhibits the reaction [Acetylcholine binds to CHRM3 protein] (PMID 15900516)
- the compound inhibits the reaction [Quinuclidinyl Benzilate binds to CHRM3 protein] (PMID 15900516)
- [Diethylstilbestrol results in decreased expression of CYP11A1 protein] which results in decreased chemical synthesis of the compound (PMID 23873838)
- Plant Extracts inhibits the reaction [the compound binds to CYP17A1 protein] (PMID 15666820)
- 4,5-Dihydro-1-(3-(trifluoromethyl)phenyl)-1H-pyrazol-3-amine inhibits the reaction [LHB protein results in increased abundance of the compound] (PMID 6430271)
- 5,8,11,14-Eicosatetraynoic Acid inhibits the reaction [LHB protein results in increased abundance of the compound] (PMID 6430271)
- benoxaprofen inhibits the reaction [LHB protein results in increased abundance of the compound] (PMID 6430271)
- LHB protein results in increased abundance of the compound (PMID 6430271)
- Masoprocol inhibits the reaction [LHB protein results in increased abundance of the compound] (PMID 6430271)

Effects on cell and tissue processes:
- Aconitine inhibits the reaction [the compound results in increased androgen biosynthetic process], in Leydig Cells, Cells, Cultured (PMID 31499053)
- Butylated Hydroxyanisole inhibits the reaction [the compound results in increased androgen biosynthetic process], in Testis (PMID 27388148)
- di-n-butyltin inhibits the reaction [the compound results in increased androgen biosynthetic process], in Leydig Cells (PMID 33862173)
- Flurbiprofen inhibits the reaction [the compound results in increased androgen biosynthetic process], in Leydig Cells, Cells, Cultured (PMID 31184881)
- Flurbiprofen inhibits the reaction [[the compound results in increased androgen biosynthetic process] which results in increased chemical synthesis of Androstane-3,17-diol], in Leydig Cells, Cells, Cultured (PMID 31184881)
- the compound results in increased androgen biosynthetic process, in Leydig Cells, Cells, Cultured (PMID 31184881, 31499053)
- the compound results in increased androgen biosynthetic process, in Leydig Cells (PMID 33862173)
- the compound results in increased androgen biosynthetic process, in Testis (PMID 27388148)
- [the compound results in increased androgen biosynthetic process] which results in increased chemical synthesis of Androstane-3,17-diol, in Leydig Cells, Cells, Cultured (PMID 31184881)
- Dibutyl Phthalate inhibits the reaction [[the compound affects androgen metabolic process] which results in increased abundance of Androstane-3,17-diol], in Leydig Cells, Cells, Cultured (PMID 27148549)
- Dibutyl Phthalate inhibits the reaction [[the compound affects androgen metabolic process] which results in increased abundance of Testosterone], in Leydig Cells, Cells, Cultured (PMID 27148549)
- the compound affects androgen metabolic process, in Leydig Cells, Cells, Cultured (PMID 27148549)
- [the compound affects androgen metabolic process] which results in increased abundance of Androstane-3,17-diol, in Leydig Cells, Cells, Cultured (PMID 27148549)
- [the compound affects androgen metabolic process] which results in increased abundance of Testosterone, in Leydig Cells, Cells, Cultured (PMID 27148549)
- [Dexamethasone results in increased hepatocyte differentiation] which results in increased sulfation of the compound, in Hepatocytes, Cell Line (PMID 26739637)
- the compound results in increased progesterone biosynthetic process, in Granulosa Cells, Cells, Cultured (PMID 28859904)
- [Soot affects regulation of metabolic process] which results in increased abundance of the compound, in Serum (PMID 31437482)
- [Atorvastatin results in decreased steroid biosynthetic process] which results in decreased abundance of the compound, in Testis (PMID 29574565)
- [Atorvastatin results in decreased steroid biosynthetic process] which results in decreased abundance of the compound, in Adrenal Glands (PMID 29574565)
- [ammonium 2,3,3,3-tetrafluoro-2-(heptafluoropropoxy)-propanoate affects steroid metabolic process] which results in decreased abundance of the compound, in Liver (PMID 38583503)
- Butylated Hydroxyanisole inhibits the reaction [the compound results in increased testosterone biosynthetic process], in Testis (PMID 27388148)
- the compound results in increased testosterone biosynthetic process, in Testis (PMID 27388148)

Compound: Pregnenolone (MeSH D011284)
